MNXR201372: brassinosteroid 6-oxygenase

Reaction: 2 reduced [NADPH--hemoprotein reductase] + 3-dehydro-6-deoxoteasterone + 2 O2 = 2 oxidized [NADPH--hemoprotein reductase] + 3-dehydroteasterone + 3 H2O
Not balanced or not checked.
Compounds:
- reduced [NADPH--hemoprotein reductase] (MNXM1090405; rheaG:11964)
- 3-dehydro-6-deoxoteasterone (MNXM732213; chebi:20710), C28H48O3, charge 0, SMILES CC(C)[C@H](C)[C@@H](O)[C@H](O)[C@@H](C)[C@H]1CC[C@H]2[C@@H]3CC[C@H]4CC(=O)CC[C@]4(C)[C@H]3CC[C@]12C
- O2 (MNXM735438; chebi:15379), O2, charge 0, SMILES O=O
- oxidized [NADPH--hemoprotein reductase] (MNXM1090406; rheaG:11965)
- 3-dehydroteasterone (MNXM734861; chebi:20000), C28H46O4, charge 0, SMILES CC(C)[C@H](C)[C@@H](O)[C@H](O)[C@@H](C)[C@H]1CC[C@H]2[C@@H]3CC(=O)[C@H]4CC(=O)CC[C@]4(C)[C@H]3CC[C@]12C
- H2O (WATER; mnx:WATER), H2O, charge 0, SMILES [H]O[H]
EC numbers: 1.14.14.179 (brassinosteroid 6-oxygenase)

The same reaction in each source database:
- Rhea 70039: 3-dehydro-6-deoxoteasterone + 2 reduced [NADPH--hemoprotein reductase] + 2 O2 = 3-dehydroteasterone + 2 oxidized [NADPH--hemoprotein reductase] + 3 H2O + 2 H(+)
